Functional roles, each with the reactions it catalyses.

Histidyl-tRNA synthetase (EC 6.1.1.21)
  (nothing) <=> Protein biosynthesis (rxn13782)
LSU ribosomal protein L13p (L13Ae)
  (nothing) <=> Protein biosynthesis (rxn13782)
LSU ribosomal protein L14p (L23e)
  (nothing) <=> Protein biosynthesis (rxn13782)
LSU ribosomal protein L15p (L27Ae)
  (nothing) <=> Protein biosynthesis (rxn13782)
LSU ribosomal protein L16p (L10e)
  (nothing) <=> Protein biosynthesis (rxn13782)
LSU ribosomal protein L18p (L5e)
  (nothing) <=> Protein biosynthesis (rxn13782)
LSU ribosomal protein L1p (L10Ae)
  (nothing) <=> Protein biosynthesis (rxn13782)
LSU ribosomal protein L22p (L17e)
  (nothing) <=> Protein biosynthesis (rxn13782)
LSU ribosomal protein L2p (L8e)
  (nothing) <=> Protein biosynthesis (rxn13782)
LSU ribosomal protein L3p (L3e)
  (nothing) <=> Protein biosynthesis (rxn13782)
LSU ribosomal protein L4p (L1e)
  (nothing) <=> Protein biosynthesis (rxn13782)
LSU ribosomal protein L5p (L11e)
  (nothing) <=> Protein biosynthesis (rxn13782)
LSU ribosomal protein L6p (L9e)
  (nothing) <=> Protein biosynthesis (rxn13782)
Leucyl-tRNA synthetase (EC 6.1.1.4)
  (nothing) <=> Protein biosynthesis (rxn13782)
Phenylalanyl-tRNA synthetase alpha chain (EC 6.1.1.20)
  (nothing) <=> Protein biosynthesis (rxn13782)
SSU ribosomal protein S11p (S14e)
  (nothing) <=> Protein biosynthesis (rxn13782)
SSU ribosomal protein S12p (S23e)
  (nothing) <=> Protein biosynthesis (rxn13782)
SSU ribosomal protein S13p (S18e)
  (nothing) <=> Protein biosynthesis (rxn13782)
SSU ribosomal protein S15p (S13e)
  (nothing) <=> Protein biosynthesis (rxn13782)
SSU ribosomal protein S17p (S11e)
  (nothing) <=> Protein biosynthesis (rxn13782)
SSU ribosomal protein S19p (S15e)
  (nothing) <=> Protein biosynthesis (rxn13782)
SSU ribosomal protein S2p (SAe)
  (nothing) <=> Protein biosynthesis (rxn13782)
SSU ribosomal protein S3p (S3e)
  (nothing) <=> Protein biosynthesis (rxn13782)
SSU ribosomal protein S4p (S9e)
  (nothing) <=> Protein biosynthesis (rxn13782)
SSU ribosomal protein S5p (S2e)
  (nothing) <=> Protein biosynthesis (rxn13782)
SSU ribosomal protein S7p (S5e)
  (nothing) <=> Protein biosynthesis (rxn13782)
SSU ribosomal protein S8p (S15Ae)
  (nothing) <=> Protein biosynthesis (rxn13782)
SSU ribosomal protein S9p (S16e)
  (nothing) <=> Protein biosynthesis (rxn13782)
Valyl-tRNA synthetase (EC 6.1.1.9)
  (nothing) <=> Protein biosynthesis (rxn13782)
DNA-directed RNA polymerase beta subunit (EC 2.7.7.6)
  (nothing) <=> RNA transcription (rxn13784)

Name of this SEED subsystem: EGS prediction
Class: Experimental Subsystems > Metagenomics